Type: synthetic organic

Targets:
fibroblast growth factor receptor 1 [FGFR1] (inhibitor, inhibition; pIC50 7.7; human; PMID 36356320)
fibroblast growth factor receptor 2 [FGFR2] (inhibitor, inhibition, selective; pIC50 9.0; human; PMID 36356320)
fibroblast growth factor receptor 3 [FGFR3] (inhibitor, inhibition, selective; pIC50 9.3; human; PMID 36356320)
fibroblast growth factor receptor 3 [FGFR3] (inhibitor, inhibition; pIC50 8.6; human; PMID 36356320)
fibroblast growth factor receptor 4 [FGFR4] (inhibitor, inhibition; pIC50 6.8; human; PMID 36356320)

Ligand: compound 29 [PMID: 36356320]